(alpha-D-mannosyl)2-beta-D-mannosyl-diacetylchitobiosyldiphosphodolichol (Homo sapiens): relations recorded in Recon X
Pathway Commons derived these pairs by rule from the database's reactions. Any PMIDs belong to those reactions, and may not test the pair.

(alpha-D-mannosyl)2-beta-D-mannosyl-diacetylchitobiosyldiphosphodolichol is produced from GDP-alpha-D-mannose(2-); alpha-D-mannosyl-beta-D-mannosyldiacetylchitobiosyldiphosphodolichol.
(alpha-D-mannosyl)2-beta-D-mannosyl-diacetylchitobiosyldiphosphodolichol is used to produce (alpha-D-mannosyl)3-beta-D-mannosyldiacetylchitobiosyldiphosphodolichol.
(alpha-D-mannosyl)2-beta-D-mannosyl-diacetylchitobiosyldiphosphodolichol reacts with GDP-alpha-D-mannose(2-).